Enzyme: assimilatory sulfite reductase (NADPH)
EC 1.8.1.2
Class: Oxidoreductases > Acting on a sulfur group of donors > With NAD+ or NADP+ as acceptor
Systematic name: hydrogen-sulfide:NADP+ oxidoreductase
Also called: sulfite reductase (NADPH); sulfite (reduced nicotinamide adenine dinucleotide phosphate) reductase; NADPH-sulfite reductase; NADPH-dependent sulfite reductase; H2S-NADP oxidoreductase; sulfite reductase (NADPH2); MET5 (gene name); MET10 (gene name); cysI (gene name); cysJ (gene name)

## Reaction
- hydrogen sulfide + 3 NADP+ + 3 H2O = sulfite + 3 NADPH + 3 H+

## Reactions in KEGG
- Hydrogen sulfide + 3 NADP+ + 3 H2O <=> Sulfite + 3 NADPH + 3 H+ (R00858)

## Substrates
- hydrogen sulfide; NADP+; H2O

## Products
- sulfite; NADPH; H+

## Pathways
- Sulfur metabolism (map00920)
- Metabolic pathways (map01100)
- Microbial metabolism in diverse environments (map01120)
- Sulfur cycle (map01320)

## Comment
- Contains siroheme, [4Fe-4S] cluster, FAD and FMN. The enzyme, which catalyses the six-electron reduction of sulfite to sulfide, is involved in sulfate assimilation in bacteria and yeast. Different from EC 1.8.1.22, dissimilatory sulfite reductase system, which is involved in prokaryotic sulfur-based energy metabolism. cf. EC 1.8.7.1, assimilatory sulfite reductase (ferredoxin).

## Orthologs
- sulfite reductase (NADPH) hemoprotein beta-component (cysI, K00381): budding yeast MET5; E. coli cysI
- sulfite reductase (NADPH) flavoprotein alpha-component (cysJ, K00380): budding yeast MET10; E. coli cysJ

## History
- EC 1.8.1.2 created 1961, modified 2015

## References
- HILZ H et al. [The reduction of sulfate in yeast.] Biochem Z 332:151-66 (1959) PMID:14401842
- Yoshimoto A and Sato R. Studies on yeast sulfite reductase. I. Purification and characterization. Biochim Biophys Acta 153:555-75 (1968) PMID:4384979
- Siegel LM et al. Reduced nicotinamide adenine dinucleotide phosphate-sulfite reductase of enterobacteria. I. The Escherichia coli hemoflavoprotein: molecular parameters and prosthetic groups. J Biol Chem 248:251-64 (1973) PMID:4144254
- Kobayashi K and Yoshimoto A. Studies on yeast sulfite reductase. IV. Structure and steady-state kinetics. Biochim Biophys Acta 705:348-56 (1982) PMID:6751400
- Siegel LM et al. Escherichia coli sulfite reductase hemoprotein subunit. Prosthetic groups, catalytic parameters, and ligand complexes. J Biol Chem 257:6343-50 (1982) PMID:6281269
- Coves J et al. Flavin mononucleotide-binding domain of the flavoprotein component of the sulfite reductase from Escherichia coli. Biochemistry 36:5921-8 (1997) PMID:9153434
- Crane BR et al. Structures of the siroheme- and Fe4S4-containing active center of sulfite reductase in different states of oxidation: heme activation via reduction-gated exogenous ligand exchange. Biochemistry 36:12101-19 (1997) PMID:9315848
